(1S,4S)-5-oxo-1,2-campholide = [(1R)-2,2,3-trimethyl-5-oxocyclopent-3-en-1-yl]acetate + H(+)
Rhea reaction RHEA:20237

Left side:
- (1S,4S)-5-oxo-1,2-campholide [(+)-5-oxo-1,2-campholide]: CHEBI:66896; formula C10H14O3, charge 0; SMILES CC1(C)[C@@H]2CC(=O)O[C@@]1(C)CC2=O
Right side:
- [(1R)-2,2,3-trimethyl-5-oxocyclopent-3-en-1-yl]acetate [[(R)-2,2,3-trimethyl-5-oxocyclopent-3-en-1-yl]acetate]: CHEBI:64815; formula C10H13O3, charge -1; SMILES CC1=CC(=O)[C@H](CC(=O)[O-])C1(C)C
- H(+) [hydron]: CHEBI:15378; formula H, charge 1; SMILES [H+]
Reaction SMILES (left to right): CC1(C)[C@@H]2CC(=O)O[C@@]1(C)CC2=O>>CC1=CC(=O)[C@H](CC(=O)[O-])C1(C)C.[H+]
Status: approved, chemically balanced.
Cross-references: MetaCyc RXN-13044
Comment: The reaction can occur spontaneously.

Literature: PMID:23524667
